Organism: Rattus norvegicus

Receptors in cell-cell communication lists:
Igf1r (Insulin-like growth factor 1 receptor): listed by ConnectomeDB2025; inferred from the human pair; PMID 35304516
Igf2r: listed by ConnectomeDB2025; PMID 2964083, 7797478
Insr (Insulin receptor): listed by ConnectomeDB2025; inferred from the human pair; PMID 9281335
Itga6: listed by ConnectomeDB2025; inferred from the human pair; PMID 28873464
Itgav: listed by ConnectomeDB2025; inferred from the human pair; PMID 28873464
Itgb3 (Integrin beta-3): listed by ConnectomeDB2025; inferred from the human pair; PMID 28873464
Itgb4 (Integrin beta-4): listed by ConnectomeDB2025; inferred from the human pair; PMID 28873464
M6pr (Cation-dependent mannose-6-phosphate receptor): listed by ConnectomeDB2025; inferred from the human pair; PMID 2963812

Ligand: Igf2
Protein name: Insulin-like growth factor 2